Pathway figure: Signaling pathways of M3R regulates proliferation of urothelium (hypothesis based on previous reports)
Paper: Muscarinic cholinergic signaling and overactive bladder-like symptoms associated with invasive bladder cancer. Wei Wei, et al. Oncol Lett. 2018 Jul;16(1):775-784. PMC6019950, F4

Caption: Signaling pathways of M3R regulates proliferation of urothelium (hypothesis based on previous reports). (A) It was speculated that a certain concentration of ACh combined to the M3R and stimulates proliferation of normal urothelium. urothelium release of ACh. The autocrined and paracrined ACh also combined to M3R. But M3R in turn inhibited urothelial proliferation when the concentration of ACh reaches a high level. The mechanism maintains the normal metabolism of urothelium. (B) It was speculated that the mechanism has changed in bladder cancer. ACh increased due to the autocrine and paracrine signals from the bladder urothelium and sub-urothelium tissues. However, the negative feedback of M3R on urothelial proliferation failed. The PKC pathway serves an important role in the regulation of urothelial proliferation of M3R according to the existed data. It is possible that the Ca2+/DG-PKC pathway serves a major role in physiological while the PKC/MAPK/NF-κB pathway may serve a major role in bladder cancer cells. M3R, M1R, muscarinic cholinergic receptor 1; PKC/MAPK/NF-κB, protein kinase C/mitogen-activated protein kinase/nuclear factor-κB.
